GUARD_MOTHER_CELL
Arabidopsis thaliana, PlantGSEA

PO:0000351 guard mother cell

Collection: other

Genes (13):
- EPF2 (Putative membrane lipoprotein)
- PHB4 (prohibitin 4)
- PHB3 (prohibitin 3)
- CLE9 (CLAVATA3/ESR-RELATED 9)
- PHB6 (prohibitin 6)
- ARK3 (armadillo repeat kinesin 3)
- GTL1 (GT-2-like 1)
- PHB2 (prohibitin 2)
- PHB1 (prohibitin 1)
- SDD1 (Subtilase family protein)
- FLP (Duplicated homeodomain-like superfamily protein)
- MUTE (basic helix-loop-helix (bHLH) DNA-binding superfamily protein)
- FMA (basic helix-loop-helix (bHLH) DNA-binding superfamily protein)
